Relations of Homo sapiens ARX in PhosphoSitePlus, through Pathway Commons

ARX has its phosphorylation controlled by PRKCA [PMID 30419043].